Inulin (part 8 of 9)
Mus musculus, Comparative Toxicogenomics Database, MeSH D007444

- [perfluorooctane sulfonic acid co-treated with Inulin] results in increased expression of SGPL1 mRNA (PMID 36331819)
- [perfluorooctane sulfonic acid co-treated with Inulin] results in decreased expression of SGPP2 mRNA (PMID 36331819)
- [perfluorooctane sulfonic acid co-treated with Inulin] results in increased expression of SH2B3 mRNA (PMID 36331819)
- [perfluorooctane sulfonic acid co-treated with Inulin] results in increased expression of SH2D3C mRNA (PMID 36331819)
- [perfluorooctane sulfonic acid co-treated with Inulin] results in increased expression of SH3BGRL2 mRNA (PMID 36331819)
- [perfluorooctane sulfonic acid co-treated with Inulin] results in increased expression of SH3BP2 mRNA (PMID 36331819)
- [perfluorooctane sulfonic acid co-treated with Inulin] results in increased expression of SH3D21 mRNA (PMID 36331819)
- [perfluorooctane sulfonic acid co-treated with Inulin] results in increased expression of SH3GLB2 mRNA (PMID 36331819)
- [perfluorooctane sulfonic acid co-treated with Inulin] results in decreased expression of SHC1 mRNA (PMID 36331819)
- [perfluorooctane sulfonic acid co-treated with Inulin] results in decreased expression of SHLD2 mRNA (PMID 36331819)
- [perfluorooctane sulfonic acid co-treated with Inulin] results in increased expression of SHPK mRNA (PMID 36331819)
- [perfluorooctane sulfonic acid co-treated with Inulin] results in increased expression of SHROOM1 mRNA (PMID 36331819)
- [perfluorooctane sulfonic acid co-treated with Inulin] results in decreased expression of SHROOM2 mRNA (PMID 36331819)
- [perfluorooctane sulfonic acid co-treated with Inulin] results in increased expression of SIGMAR1 mRNA (PMID 36331819)
- [perfluorooctane sulfonic acid co-treated with Inulin] results in decreased expression of SIK1 mRNA (PMID 36331819)
- [perfluorooctane sulfonic acid co-treated with Inulin] results in decreased expression of SIPA1L3 mRNA (PMID 36331819)
- [perfluorooctane sulfonic acid co-treated with Inulin] results in increased expression of SIVA1 mRNA (PMID 36331819)
- [perfluorooctane sulfonic acid co-treated with Inulin] results in decreased expression of SKAP1 mRNA (PMID 36331819)
- [perfluorooctane sulfonic acid co-treated with Inulin] results in decreased expression of SKI mRNA (PMID 36331819)
- [perfluorooctane sulfonic acid co-treated with Inulin] results in increased expression of SKP1 mRNA (PMID 36331819)
- [perfluorooctane sulfonic acid co-treated with Inulin] results in decreased expression of SLC10A2 mRNA (PMID 36331819)
- [perfluorooctane sulfonic acid co-treated with Inulin] results in increased expression of SLC15A4 mRNA (PMID 36331819)
- [perfluorooctane sulfonic acid co-treated with Inulin] results in increased expression of SLC16A11 mRNA (PMID 36331819)
- [perfluorooctane sulfonic acid co-treated with Inulin] results in increased expression of SLC16A12 mRNA (PMID 36331819)
- [perfluorooctane sulfonic acid co-treated with Inulin] results in decreased expression of SLC16A2 mRNA (PMID 36331819)
- [perfluorooctane sulfonic acid co-treated with Inulin] results in increased expression of SLC16A7 mRNA (PMID 36331819)
- [perfluorooctane sulfonic acid co-treated with Inulin] results in increased expression of SLC18A1 mRNA (PMID 36331819)
- [perfluorooctane sulfonic acid co-treated with Inulin] results in increased expression of SLC19A1 mRNA (PMID 36331819)
- [perfluorooctane sulfonic acid co-treated with Inulin] results in decreased expression of SLC19A2 mRNA (PMID 36331819)
- [perfluorooctane sulfonic acid co-treated with Inulin] results in increased expression of SLC22A15 mRNA (PMID 36331819)
- [perfluorooctane sulfonic acid co-treated with Inulin] results in increased expression of SLC22A18 mRNA (PMID 36331819)
- [perfluorooctane sulfonic acid co-treated with Inulin] results in increased expression of SLC22A5 mRNA (PMID 36331819)
- [perfluorooctane sulfonic acid co-treated with Inulin] results in decreased expression of SLC22A7 mRNA (PMID 36331819)
- [perfluorooctane sulfonic acid co-treated with Inulin] results in increased expression of SLC23A1 mRNA (PMID 36331819)
- [perfluorooctane sulfonic acid co-treated with Inulin] results in increased expression of SLC25A10 mRNA (PMID 36331819)
- [perfluorooctane sulfonic acid co-treated with Inulin] results in decreased expression of SLC25A12 mRNA (PMID 36331819)
- [perfluorooctane sulfonic acid co-treated with Inulin] results in decreased expression of SLC25A15 mRNA (PMID 36331819)
- [perfluorooctane sulfonic acid co-treated with Inulin] results in increased expression of SLC25A17 mRNA (PMID 36331819)
- [perfluorooctane sulfonic acid co-treated with Inulin] results in increased expression of SLC25A20 mRNA (PMID 36331819)
- [perfluorooctane sulfonic acid co-treated with Inulin] results in decreased expression of SLC25A22 mRNA (PMID 36331819)
- [perfluorooctane sulfonic acid co-treated with Inulin] results in decreased expression of SLC25A25 mRNA (PMID 36331819)
- [perfluorooctane sulfonic acid co-treated with Inulin] results in decreased expression of SLC25A30 mRNA (PMID 36331819)
- [perfluorooctane sulfonic acid co-treated with Inulin] results in decreased expression of SLC25A32 mRNA (PMID 36331819)
- [perfluorooctane sulfonic acid co-treated with Inulin] results in decreased expression of SLC25A36 mRNA (PMID 36331819)
- [perfluorooctane sulfonic acid co-treated with Inulin] results in increased expression of SLC25A37 mRNA (PMID 36331819)
- [perfluorooctane sulfonic acid co-treated with Inulin] results in decreased expression of SLC25A45 mRNA (PMID 36331819)
- [perfluorooctane sulfonic acid co-treated with Inulin] results in decreased expression of SLC25A47 mRNA (PMID 36331819)
- [perfluorooctane sulfonic acid co-treated with Inulin] results in increased expression of SLC25A5 mRNA (PMID 36331819)
- [perfluorooctane sulfonic acid co-treated with Inulin] results in decreased expression of SLC26A1 mRNA (PMID 36331819)
- [perfluorooctane sulfonic acid co-treated with Inulin] results in increased expression of SLC27A1 mRNA (PMID 36331819)
- [perfluorooctane sulfonic acid co-treated with Inulin] results in increased expression of SLC27A4 mRNA (PMID 36331819)
- [perfluorooctane sulfonic acid co-treated with Inulin] results in increased expression of SLC28A1 mRNA (PMID 36331819)
- [perfluorooctane sulfonic acid co-treated with Inulin] results in increased expression of SLC35B3 mRNA (PMID 36331819)
- [perfluorooctane sulfonic acid co-treated with Inulin] results in decreased expression of SLC35C1 mRNA (PMID 36331819)
- [perfluorooctane sulfonic acid co-treated with Inulin] results in increased expression of SLC35D1 mRNA (PMID 36331819)
- [perfluorooctane sulfonic acid co-treated with Inulin] results in increased expression of SLC35D2 mRNA (PMID 36331819)
- [perfluorooctane sulfonic acid co-treated with Inulin] results in decreased expression of SLC35E1 mRNA (PMID 36331819)
- [perfluorooctane sulfonic acid co-treated with Inulin] results in increased expression of SLC35E3 mRNA (PMID 36331819)
- [perfluorooctane sulfonic acid co-treated with Inulin] results in increased expression of SLC35F2 mRNA (PMID 36331819)
- [perfluorooctane sulfonic acid co-treated with Inulin] results in increased expression of SLC35F5 mRNA (PMID 36331819)
- [perfluorooctane sulfonic acid co-treated with Inulin] results in decreased expression of SLC38A2 mRNA (PMID 36331819)
- [perfluorooctane sulfonic acid co-treated with Inulin] results in decreased expression of SLC39A10 mRNA (PMID 36331819)
- [perfluorooctane sulfonic acid co-treated with Inulin] results in increased expression of SLC39A11 mRNA (PMID 36331819)
- [perfluorooctane sulfonic acid co-treated with Inulin] results in decreased expression of SLC39A14 mRNA (PMID 36331819)
- [perfluorooctane sulfonic acid co-treated with Inulin] results in increased expression of SLC39A4 mRNA (PMID 36331819)
- [perfluorooctane sulfonic acid co-treated with Inulin] results in increased expression of SLC39A5 mRNA (PMID 36331819)
- [perfluorooctane sulfonic acid co-treated with Inulin] results in decreased expression of SLC39A9 mRNA (PMID 36331819)
- [perfluorooctane sulfonic acid co-treated with Inulin] results in decreased expression of SLC3A1 mRNA (PMID 36331819)
- [perfluorooctane sulfonic acid co-treated with Inulin] results in decreased expression of SLC40A1 mRNA (PMID 36331819)
- [perfluorooctane sulfonic acid co-treated with Inulin] results in decreased expression of SLC41A2 mRNA (PMID 36331819)
- [perfluorooctane sulfonic acid co-treated with Inulin] results in decreased expression of SLC41A3 mRNA (PMID 36331819)
- [perfluorooctane sulfonic acid co-treated with Inulin] results in decreased expression of SLC43A3 mRNA (PMID 36331819)
- [perfluorooctane sulfonic acid co-treated with Inulin] results in increased expression of SLC44A1 mRNA (PMID 36331819)
- [perfluorooctane sulfonic acid co-treated with Inulin] results in increased expression of SLC47A1 mRNA (PMID 36331819)
- [perfluorooctane sulfonic acid co-treated with Inulin] results in increased expression of SLC48A1 mRNA (PMID 36331819)
- [perfluorooctane sulfonic acid co-treated with Inulin] results in increased expression of SLC49A3 mRNA (PMID 36331819)
- [perfluorooctane sulfonic acid co-treated with Inulin] results in decreased expression of SLC4A2 mRNA (PMID 36331819)
- [perfluorooctane sulfonic acid co-treated with Inulin] results in increased expression of SLC52A2 mRNA (PMID 36331819)
- [perfluorooctane sulfonic acid co-treated with Inulin] results in decreased expression of SLC5A1 mRNA (PMID 36331819)
- [perfluorooctane sulfonic acid co-treated with Inulin] results in decreased expression of SLC6A12 mRNA (PMID 36331819)
- [perfluorooctane sulfonic acid co-treated with Inulin] results in increased expression of SLC6A16 mRNA (PMID 36331819)
- [perfluorooctane sulfonic acid co-treated with Inulin] results in increased expression of SLC6A19 mRNA (PMID 36331819)
- [perfluorooctane sulfonic acid co-treated with Inulin] results in increased expression of SLC6A21 mRNA (PMID 36331819)
- [perfluorooctane sulfonic acid co-treated with Inulin] results in increased expression of SLC6A9 mRNA (PMID 36331819)
- [perfluorooctane sulfonic acid co-treated with Inulin] results in decreased expression of SLC7A11 mRNA (PMID 36331819)
- [perfluorooctane sulfonic acid co-treated with Inulin] results in decreased expression of SLC7A2 mRNA (PMID 36331819)
- [perfluorooctane sulfonic acid co-treated with Inulin] results in decreased expression of SLC7A4 mRNA (PMID 36331819)
- [perfluorooctane sulfonic acid co-treated with Inulin] results in decreased expression of SLC7A6 mRNA (PMID 36331819)
- [perfluorooctane sulfonic acid co-treated with Inulin] results in increased expression of SLIRP mRNA (PMID 36331819)
- [perfluorooctane sulfonic acid co-treated with Inulin] results in increased expression of SLX9 mRNA (PMID 36331819)
- [perfluorooctane sulfonic acid co-treated with Inulin] results in decreased expression of SMAD7 mRNA (PMID 36331819)
- [perfluorooctane sulfonic acid co-treated with Inulin] results in decreased expression of SMAD9 mRNA (PMID 36331819)
- [perfluorooctane sulfonic acid co-treated with Inulin] results in decreased expression of SMAGP mRNA (PMID 36331819)
- [perfluorooctane sulfonic acid co-treated with Inulin] results in decreased expression of SMARCD3 mRNA (PMID 36331819)
- [perfluorooctane sulfonic acid co-treated with Inulin] results in increased expression of SMCP mRNA (PMID 36331819)
- [perfluorooctane sulfonic acid co-treated with Inulin] results in increased expression of SMDT1 mRNA (PMID 36331819)
- [perfluorooctane sulfonic acid co-treated with Inulin] results in decreased expression of SMIM10L1 mRNA (PMID 36331819)
- [perfluorooctane sulfonic acid co-treated with Inulin] results in increased expression of SMIM14 mRNA (PMID 36331819)
- [perfluorooctane sulfonic acid co-treated with Inulin] results in increased expression of SMIM22 mRNA (PMID 36331819)
- [perfluorooctane sulfonic acid co-treated with Inulin] results in decreased expression of SMIM40 mRNA (PMID 36331819)
- [perfluorooctane sulfonic acid co-treated with Inulin] results in decreased expression of SMOC2 mRNA (PMID 36331819)
- [perfluorooctane sulfonic acid co-treated with Inulin] results in increased expression of SMPD2 mRNA (PMID 36331819)
- [perfluorooctane sulfonic acid co-treated with Inulin] results in increased expression of SMPDL3B mRNA (PMID 36331819)
- [perfluorooctane sulfonic acid co-treated with Inulin] results in decreased expression of SMTN mRNA (PMID 36331819)
- [perfluorooctane sulfonic acid co-treated with Inulin] results in decreased expression of SMTNL2 mRNA (PMID 36331819)
- [perfluorooctane sulfonic acid co-treated with Inulin] results in decreased expression of SNHG18 mRNA (PMID 36331819)
- [perfluorooctane sulfonic acid co-treated with Inulin] results in decreased expression of SNRNP70 mRNA (PMID 36331819)
- [perfluorooctane sulfonic acid co-treated with Inulin] results in decreased expression of SNTB1 mRNA (PMID 36331819)
- [perfluorooctane sulfonic acid co-treated with Inulin] results in increased expression of SNUPN mRNA (PMID 36331819)
- [perfluorooctane sulfonic acid co-treated with Inulin] results in increased expression of SNX10 mRNA (PMID 36331819)
- [perfluorooctane sulfonic acid co-treated with Inulin] results in increased expression of SNX15 mRNA (PMID 36331819)
- [perfluorooctane sulfonic acid co-treated with Inulin] results in decreased expression of SNX18 mRNA (PMID 36331819)
- [perfluorooctane sulfonic acid co-treated with Inulin] results in decreased expression of SNX24 mRNA (PMID 36331819)
- [perfluorooctane sulfonic acid co-treated with Inulin] results in decreased expression of SNX25 mRNA (PMID 36331819)
- [perfluorooctane sulfonic acid co-treated with Inulin] results in increased expression of SNX7 mRNA (PMID 36331819)
- [perfluorooctane sulfonic acid co-treated with Inulin] results in increased expression of SNX9 mRNA (PMID 36331819)
- [perfluorooctane sulfonic acid co-treated with Inulin] results in increased expression of SOD1 mRNA (PMID 36331819)
- [perfluorooctane sulfonic acid co-treated with Inulin] results in decreased expression of SOD3 mRNA (PMID 36331819)
- [perfluorooctane sulfonic acid co-treated with Inulin] results in increased expression of SORD mRNA (PMID 36331819)
- [perfluorooctane sulfonic acid co-treated with Inulin] results in decreased expression of SORT1 mRNA (PMID 36331819)
- [perfluorooctane sulfonic acid co-treated with Inulin] results in decreased expression of SOX9 mRNA (PMID 36331819)
- [perfluorooctane sulfonic acid co-treated with Inulin] results in decreased expression of SPARCL1 mRNA (PMID 36331819)
- [perfluorooctane sulfonic acid co-treated with Inulin] results in decreased expression of SPATA17 mRNA (PMID 36331819)
- [perfluorooctane sulfonic acid co-treated with Inulin] results in increased expression of SPC24 mRNA (PMID 36331819)
- [perfluorooctane sulfonic acid co-treated with Inulin] results in decreased expression of SPEN mRNA (PMID 36331819)
- [perfluorooctane sulfonic acid co-treated with Inulin] results in increased expression of SPG7 mRNA (PMID 36331819)
- [perfluorooctane sulfonic acid co-treated with Inulin] results in decreased expression of SPIN1 mRNA (PMID 36331819)
- [perfluorooctane sulfonic acid co-treated with Inulin] results in decreased expression of SPINK1 mRNA (PMID 36331819)
- [perfluorooctane sulfonic acid co-treated with Inulin] results in decreased expression of SPINT1 mRNA (PMID 36331819)
- [perfluorooctane sulfonic acid co-treated with Inulin] results in increased expression of SPINT2 mRNA (PMID 36331819)
- [perfluorooctane sulfonic acid co-treated with Inulin] results in increased expression of SPIRE2 mRNA (PMID 36331819)
- [perfluorooctane sulfonic acid co-treated with Inulin] results in increased expression of SPNS2 mRNA (PMID 36331819)
- [perfluorooctane sulfonic acid co-treated with Inulin] results in decreased expression of SPON1 mRNA (PMID 36331819)
- [perfluorooctane sulfonic acid co-treated with Inulin] results in decreased expression of SPP1 mRNA (PMID 36331819)
- [perfluorooctane sulfonic acid co-treated with Inulin] results in decreased expression of SPRED1 mRNA (PMID 36331819)
- [perfluorooctane sulfonic acid co-treated with Inulin] results in decreased expression of SPRED2 mRNA (PMID 36331819)
- [perfluorooctane sulfonic acid co-treated with Inulin] results in decreased expression of SPRY1 mRNA (PMID 36331819)
- [perfluorooctane sulfonic acid co-treated with Inulin] results in increased expression of SPRYD7 mRNA (PMID 36331819)
- [perfluorooctane sulfonic acid co-treated with Inulin] results in increased expression of SPTLC3 mRNA (PMID 36331819)
- [perfluorooctane sulfonic acid co-treated with Inulin] results in decreased expression of SPTY2D1 mRNA (PMID 36331819)
- [perfluorooctane sulfonic acid co-treated with Inulin] results in increased expression of SRD5A1 mRNA (PMID 36331819)
- [perfluorooctane sulfonic acid co-treated with Inulin] results in decreased expression of SRGAP3 mRNA (PMID 36331819)
- [perfluorooctane sulfonic acid co-treated with Inulin] results in increased expression of SRM mRNA (PMID 36331819)
- [perfluorooctane sulfonic acid co-treated with Inulin] results in decreased expression of SRP72 mRNA (PMID 36331819)
- [perfluorooctane sulfonic acid co-treated with Inulin] results in decreased expression of SRRM2 mRNA (PMID 36331819)
- [perfluorooctane sulfonic acid co-treated with Inulin] results in decreased expression of SRRM4 mRNA (PMID 36331819)
- [perfluorooctane sulfonic acid co-treated with Inulin] results in decreased expression of SSTR2 mRNA (PMID 36331819)
- [perfluorooctane sulfonic acid co-treated with Inulin] results in decreased expression of ST3GAL3 mRNA (PMID 36331819)
- [perfluorooctane sulfonic acid co-treated with Inulin] results in decreased expression of ST8SIA3 mRNA (PMID 36331819)
- [perfluorooctane sulfonic acid co-treated with Inulin] results in decreased expression of STAP1 mRNA (PMID 36331819)
- [perfluorooctane sulfonic acid co-treated with Inulin] results in decreased expression of STARD13 mRNA (PMID 36331819)
- [perfluorooctane sulfonic acid co-treated with Inulin] results in increased expression of STARD3NL mRNA (PMID 36331819)
- [perfluorooctane sulfonic acid co-treated with Inulin] results in decreased expression of STAT2 mRNA (PMID 36331819)
- [perfluorooctane sulfonic acid co-treated with Inulin] results in decreased expression of STAT5B mRNA (PMID 36331819)
- [perfluorooctane sulfonic acid co-treated with Inulin] results in increased expression of STBD1 mRNA (PMID 36331819)
- [perfluorooctane sulfonic acid co-treated with Inulin] results in decreased expression of STEAP4 mRNA (PMID 36331819)
- [perfluorooctane sulfonic acid co-treated with Inulin] results in decreased expression of STK16 mRNA (PMID 36331819)
- [perfluorooctane sulfonic acid co-treated with Inulin] results in decreased expression of STK17B mRNA (PMID 36331819)
- [perfluorooctane sulfonic acid co-treated with Inulin] results in decreased expression of STK39 mRNA (PMID 36331819)
- [perfluorooctane sulfonic acid co-treated with Inulin] results in decreased expression of STON1 mRNA (PMID 36331819)
- [perfluorooctane sulfonic acid co-treated with Inulin] results in decreased expression of STRA6L mRNA (PMID 36331819)
- [perfluorooctane sulfonic acid co-treated with Inulin] results in increased expression of STRAP mRNA (PMID 36331819)
- [perfluorooctane sulfonic acid co-treated with Inulin] results in decreased expression of STRN4 mRNA (PMID 36331819)
- [perfluorooctane sulfonic acid co-treated with Inulin] results in increased expression of SUCLG2 mRNA (PMID 36331819)
- [perfluorooctane sulfonic acid co-treated with Inulin] results in increased expression of SUCNR1 mRNA (PMID 36331819)
- [perfluorooctane sulfonic acid co-treated with Inulin] results in increased expression of SUGCT mRNA (PMID 36331819)
- [perfluorooctane sulfonic acid co-treated with Inulin] results in increased expression of SULF2 mRNA (PMID 36331819)
- [perfluorooctane sulfonic acid co-treated with Inulin] results in decreased expression of SULT1A1 mRNA (PMID 36331819)
- [perfluorooctane sulfonic acid co-treated with Inulin] results in increased expression of SULT1B1 mRNA (PMID 36331819)
- [perfluorooctane sulfonic acid co-treated with Inulin] results in increased expression of SULT1C2 mRNA (PMID 36331819)
- [perfluorooctane sulfonic acid co-treated with Inulin] results in increased expression of SULT1D1 mRNA (PMID 36331819)
- [perfluorooctane sulfonic acid co-treated with Inulin] results in decreased expression of SULT2A2 mRNA (PMID 36331819)
- [perfluorooctane sulfonic acid co-treated with Inulin] results in increased expression of SULT2A7 mRNA (PMID 36331819)
- [perfluorooctane sulfonic acid co-treated with Inulin] results in decreased expression of SULT5A1 mRNA (PMID 36331819)
- [perfluorooctane sulfonic acid co-treated with Inulin] results in increased expression of SUMF2 mRNA (PMID 36331819)
- [perfluorooctane sulfonic acid co-treated with Inulin] results in decreased expression of SUN2 mRNA (PMID 36331819)
- [perfluorooctane sulfonic acid co-treated with Inulin] results in decreased expression of SUPT16 mRNA (PMID 36331819)
- [perfluorooctane sulfonic acid co-treated with Inulin] results in increased expression of SUPT3 mRNA (PMID 36331819)
- [perfluorooctane sulfonic acid co-treated with Inulin] results in increased expression of SURF1 mRNA (PMID 36331819)
- [perfluorooctane sulfonic acid co-treated with Inulin] results in decreased expression of SUSD2 mRNA (PMID 36331819)
- [perfluorooctane sulfonic acid co-treated with Inulin] results in increased expression of SYAP1 mRNA (PMID 36331819)
- [perfluorooctane sulfonic acid co-treated with Inulin] results in decreased expression of SYNCRIP mRNA (PMID 36331819)
- [perfluorooctane sulfonic acid co-treated with Inulin] results in decreased expression of SYNJ1 mRNA (PMID 36331819)
- [perfluorooctane sulfonic acid co-treated with Inulin] results in decreased expression of SYNM mRNA (PMID 36331819)
- [perfluorooctane sulfonic acid co-treated with Inulin] results in increased expression of SYT1 mRNA (PMID 36331819)
- [perfluorooctane sulfonic acid co-treated with Inulin] results in decreased expression of SYT7 mRNA (PMID 36331819)
- [perfluorooctane sulfonic acid co-treated with Inulin] results in increased expression of TAF1D mRNA (PMID 36331819)
- [perfluorooctane sulfonic acid co-treated with Inulin] results in increased expression of TAFA2 mRNA (PMID 36331819)
- [perfluorooctane sulfonic acid co-treated with Inulin] results in increased expression of TALDO1 mRNA (PMID 36331819)
- [perfluorooctane sulfonic acid co-treated with Inulin] results in decreased expression of TAOK2 mRNA (PMID 36331819)
- [perfluorooctane sulfonic acid co-treated with Inulin] results in decreased expression of TAOK3 mRNA (PMID 36331819)
- [perfluorooctane sulfonic acid co-treated with Inulin] results in decreased expression of TARS1 mRNA (PMID 36331819)
- [perfluorooctane sulfonic acid co-treated with Inulin] results in decreased expression of TAT mRNA (PMID 36331819)
- [perfluorooctane sulfonic acid co-treated with Inulin] results in increased expression of TBC1D13 mRNA (PMID 36331819)
- [perfluorooctane sulfonic acid co-treated with Inulin] results in decreased expression of TBC1D16 mRNA (PMID 36331819)
- [perfluorooctane sulfonic acid co-treated with Inulin] results in increased expression of TBC1D20 mRNA (PMID 36331819)
- [perfluorooctane sulfonic acid co-treated with Inulin] results in decreased expression of TBC1D2B mRNA (PMID 36331819)
- [perfluorooctane sulfonic acid co-treated with Inulin] results in decreased expression of TBC1D30 mRNA (PMID 36331819)
- [perfluorooctane sulfonic acid co-treated with Inulin] results in increased expression of TBC1D32 mRNA (PMID 36331819)
- [perfluorooctane sulfonic acid co-treated with Inulin] results in decreased expression of TBC1D8 mRNA (PMID 36331819)
- [perfluorooctane sulfonic acid co-treated with Inulin] results in increased expression of TBC1D9B mRNA (PMID 36331819)
- [perfluorooctane sulfonic acid co-treated with Inulin] results in increased expression of TBCEL mRNA (PMID 36331819)
- [perfluorooctane sulfonic acid co-treated with Inulin] results in decreased expression of TBX20 mRNA (PMID 36331819)
- [perfluorooctane sulfonic acid co-treated with Inulin] results in increased expression of TCEA3 mRNA (PMID 36331819)
- [perfluorooctane sulfonic acid co-treated with Inulin] results in increased expression of TCEAL8 mRNA (PMID 36331819)
- [perfluorooctane sulfonic acid co-treated with Inulin] results in decreased expression of TCEAL9 mRNA (PMID 36331819)
- [perfluorooctane sulfonic acid co-treated with Inulin] results in decreased expression of TCF24 mRNA (PMID 36331819)
- [perfluorooctane sulfonic acid co-treated with Inulin] results in decreased expression of TCF7 mRNA (PMID 36331819)
- [perfluorooctane sulfonic acid co-treated with Inulin] results in increased expression of TCN2 mRNA (PMID 36331819)
- [perfluorooctane sulfonic acid co-treated with Inulin] results in increased expression of TCTA mRNA (PMID 36331819)
- [perfluorooctane sulfonic acid co-treated with Inulin] results in decreased expression of TCTN2 mRNA (PMID 36331819)
- [perfluorooctane sulfonic acid co-treated with Inulin] results in increased expression of TDRKH mRNA (PMID 36331819)
- [perfluorooctane sulfonic acid co-treated with Inulin] results in decreased expression of TEAD1 mRNA (PMID 36331819)
- [perfluorooctane sulfonic acid co-treated with Inulin] results in decreased expression of TEDC2 mRNA (PMID 36331819)
- [perfluorooctane sulfonic acid co-treated with Inulin] results in decreased expression of TENT5A mRNA (PMID 36331819)
- [perfluorooctane sulfonic acid co-treated with Inulin] results in decreased expression of TENT5B mRNA (PMID 36331819)
- [perfluorooctane sulfonic acid co-treated with Inulin] results in decreased expression of TENT5C mRNA (PMID 36331819)
- [perfluorooctane sulfonic acid co-treated with Inulin] results in decreased expression of TESC mRNA (PMID 36331819)
- [perfluorooctane sulfonic acid co-treated with Inulin] results in decreased expression of TET3 mRNA (PMID 36331819)
- [perfluorooctane sulfonic acid co-treated with Inulin] results in increased expression of TEX261 mRNA (PMID 36331819)
- [perfluorooctane sulfonic acid co-treated with Inulin] results in increased expression of TEX264 mRNA (PMID 36331819)
- [perfluorooctane sulfonic acid co-treated with Inulin] results in increased expression of TFDP1 mRNA (PMID 36331819)
- [perfluorooctane sulfonic acid co-treated with Inulin] results in decreased expression of TFF3 mRNA (PMID 36331819)
- [perfluorooctane sulfonic acid co-treated with Inulin] results in increased expression of TFRC mRNA (PMID 36331819)
- [perfluorooctane sulfonic acid co-treated with Inulin] results in increased expression of TGDS mRNA (PMID 36331819)
- [perfluorooctane sulfonic acid co-treated with Inulin] results in decreased expression of TGFB1I1 mRNA (PMID 36331819)
- [perfluorooctane sulfonic acid co-treated with Inulin] results in decreased expression of TGFBI mRNA (PMID 36331819)
- [perfluorooctane sulfonic acid co-treated with Inulin] results in decreased expression of TGFBR1 mRNA (PMID 36331819)
- [perfluorooctane sulfonic acid co-treated with Inulin] results in increased expression of TGFBR2 mRNA (PMID 36331819)
- [perfluorooctane sulfonic acid co-treated with Inulin] results in increased expression of TGFBRAP1 mRNA (PMID 36331819)
- [perfluorooctane sulfonic acid co-treated with Inulin] results in decreased expression of THEM4 mRNA (PMID 36331819)
- [perfluorooctane sulfonic acid co-treated with Inulin] results in increased expression of THEM7 mRNA (PMID 36331819)
- [perfluorooctane sulfonic acid co-treated with Inulin] results in increased expression of THEMIS mRNA (PMID 36331819)
- [perfluorooctane sulfonic acid co-treated with Inulin] results in increased expression of THNSL2 mRNA (PMID 36331819)
- [perfluorooctane sulfonic acid co-treated with Inulin] results in increased expression of THRSP mRNA (PMID 36331819)
- [perfluorooctane sulfonic acid co-treated with Inulin] results in decreased expression of THSD7A mRNA (PMID 36331819)
- [perfluorooctane sulfonic acid co-treated with Inulin] results in increased expression of TIAM2 mRNA (PMID 36331819)
- [perfluorooctane sulfonic acid co-treated with Inulin] results in increased expression of TIMD4 mRNA (PMID 36331819)
- [perfluorooctane sulfonic acid co-treated with Inulin] results in increased expression of TIMM50 mRNA (PMID 36331819)
- [perfluorooctane sulfonic acid co-treated with Inulin] results in increased expression of TIMM8A1 mRNA (PMID 36331819)
- [perfluorooctane sulfonic acid co-treated with Inulin] results in increased expression of TIMM8B mRNA (PMID 36331819)
- [perfluorooctane sulfonic acid co-treated with Inulin] results in increased expression of TIMMDC1 mRNA (PMID 36331819)
- [perfluorooctane sulfonic acid co-treated with Inulin] results in decreased expression of TIMP2 mRNA (PMID 36331819)
- [perfluorooctane sulfonic acid co-treated with Inulin] results in decreased expression of TIMP3 mRNA (PMID 36331819)
- [perfluorooctane sulfonic acid co-treated with Inulin] results in decreased expression of TIPARP mRNA (PMID 36331819)
- [perfluorooctane sulfonic acid co-treated with Inulin] results in increased expression of TK2 mRNA (PMID 36331819)
- [perfluorooctane sulfonic acid co-treated with Inulin] results in increased expression of TKT mRNA (PMID 36331819)
